Tumor Necrosis FactorA Regulates Distinct Molecular Pathways and Gene Networks in Cultured Skeletal Muscle Cells
Tumor Necrosis Factor-α Regulates Distinct Molecular Pathways and Gene Networks in Cultured Skeletal Muscle Cells. Shephali Bhatnagar, et al. PLoS One. 2010;5(10):e13262. PMC2953497, F10

Schematic representation of gene network obtained from Ingenuity pathway analysis tool with differentially regulated genes by TNF-α with p-values ≤0.05 and ≥1.2-fold. The solid lines connecting molecules here represent a direct relation and dotted lines are representation of an indirect relation. The genes shown in red color boxes are those which are up-regulated whereas down-regulated genes are shown in green color boxes.

Possible Homo sapiens genes, matched automatically to the figure's text: POM121, FBXW11, NFKBIA, SERPINH1, RPS27, RPS26, NFKB2, SP4, FOXS1, RPS14, BRCA1, UBB, PCOLCE, EGR1, NOTCH1, ATP2A2, HMGCS1, FBXL20, JAG2, SMURF1, ASB2, SMAD5, SMAD1, REG3A, KLK10
